One subsystem of iCN718, a genome-scale metabolic model of Acinetobacter baumannii AYE: 1 reaction.

1. Trehalose transport in via proton symporter
   H+ [extracellular space] + Trehalose [extracellular space] => H+ [cytosol] + Trehalose [cytosol]
   MetaNetX MNXR104932

Subsystem: TRE transport